# pseudaminic acid synthase
EC 2.5.1.97
Class: Transferases > Transferring alkyl or aryl groups, other than methyl groups > Transferring alkyl or aryl groups, other than methyl groups (only sub-subclass identified to date)
Systematic name: phosphoenolpyruvate:2,4-bis(acetylamino)-2,4,6-trideoxy-beta-L-altropyranose transferase (phosphate-hydrolysing, 2,7-acetylamino-transfering, 2-carboxy-2-oxoethyl-forming)
Also called: PseI; NeuB3

Reaction
  phosphoenolpyruvate + 2,4-bis(acetylamino)-2,4,6-trideoxy-beta-L-altropyranose + H2O = 5,7-bis(acetylamino)-3,5,7,9-tetradeoxy-L-glycero-alpha-L-manno-2-nonulopyranosonic acid + phosphate

Reactions in KEGG
  2,4-Bis(acetamido)-2,4,6-trideoxy-beta-L-altropyranose + Phosphoenolpyruvate + H2O <=> Pseudaminic acid + Orthophosphate (R09841)

Substrates
  phosphoenolpyruvate; 2,4-bis(acetylamino)-2,4,6-trideoxy-beta-L-altropyranose; H2O

Products
  5,7-bis(acetylamino)-3,5,7,9-tetradeoxy-L-glycero-alpha-L-manno-2-nonulopyranosonic acid; phosphate

Pathways
  O-Antigen nucleotide sugar biosynthesis (map00541)
  Metabolic pathways (map01100)

Comment
  The enzyme requires a divalent metal ion, the highest activity values are observed in the presence of Mn2+ and Co2+ (10 mM).

Orthologs
  pseudaminic acid synthase (pseI, neuB3, K15898)

History
  EC 2.5.1.97 created 2011

References
  Chou WK et al. Identification and characterization of NeuB3 from Campylobacter jejuni as a pseudaminic acid synthase. J Biol Chem 280:35922-8 (2005) PMID:16120604
